NAALADL2-AS2 (Homo sapiens): relations recorded in Comparative Toxicogenomics Database

NAALADL2-AS2 is affected by Aflatoxin B2 alpha [PMID 30157460]; benzo[e]pyrene [PMID 30157460]; methapyrilene [PMID 30157460].